ModelSEED model template for microbial. Each reaction is followed by the functional roles that bring it into a model.

NADP + Formate <=> NADPH + CO2 (rxn00103; conditional)
H2O + ATP + Pyruvate => Phosphate + AMP + Phosphoenolpyruvate + 2 H+ (rxn00147; conditional)
  requires: Phosphoenolpyruvate synthase (EC 2.7.9.2)
Phosphate + Oxaloacetate + H+ <=> H2O + CO2 + Phosphoenolpyruvate (rxn00251; conditional)
  requires: Phosphoenolpyruvate carboxylase (EC 4.1.1.31) OR Phosphoenolpyruvate carboxylase, archaeal (EC 4.1.1.31)
ATP + CoA + Acetate <=> PPi + AMP + Acetyl-CoA (rxn00175; conditional)
  requires: Acetyl-coenzyme A synthetase (EC 6.2.1.1)
Phosphate + Acetyl-CoA <=> CoA + Acetylphosphate (rxn00173; conditional)
  requires: Phosphate acetyltransferase (EC 2.3.1.8)
ATP + Acetate <=> ADP + Acetylphosphate (rxn00225; conditional)
  requires: Acetate kinase (EC 2.7.2.1) OR propionate kinase (EC 2.7.2.15)
2-Phospho-D-glycerate <=> H2O + Phosphoenolpyruvate (rxn00459; conditional)
  requires: Enolase (EC 4.2.1.11)
H2O + (2R)-Phosphosulfolactate <=> Phosphate + (2R)-3-Sulfolactate (rxn04036; conditional)
NAD + (2R)-3-Sulfolactate <=> NADH + H+ + 3-Sulfopyruvate (rxn04934; conditional)
  requires: (R)-2-hydroxyacid dehydrogenase (EC 1.1.1.272)
H+ + 3-Sulfopyruvate <=> CO2 + Sulfoacetaldehyde (rxn04026; conditional)
Phosphoenolpyruvate + Sulfite => (2R)-Phosphosulfolactate (rxn07307; conditional)
  requires: Phosphosulfolactate synthase (EC 4.4.1.19)
ATP + L-Threonine + 7-mercaptoheptanoic acid <=> ADP + Phosphate + H+ + 7-mercaptoheptanoylthreonine (rxn10425; gapfilling)
ATP + 7-mercaptoheptanoylthreonine <=> ADP + H+ + HTP (rxn10475; conditional)
Methyl CoM + HTP <=> Methane + CoM-S-S-CoB (rxn03127; conditional)
  requires: Methyl coenzyme M reductase I alpha subunit (EC 2.8.4.1) OR Methyl coenzyme M reductase gamma subunit (EC 2.8.4.1) OR Methyl coenzyme M reductase alpha subunit (EC 2.8.4.1) OR Methyl coenzyme M reductase beta subunit (EC 2.8.4.1) OR coenzyme-B sulfoethylthiotransferase (EC 2.8.4.1)
NADH + O2 + H+ + Methane <=> H2O + NAD + Methanol (rxn00843; conditional)
NAD + Methanol <=> NADH + Formaldehyde + H+ (rxn00430; conditional)
  requires: methanol dehydrogenase (EC 1.1.1.244)
H2O + NAD + Formaldehyde <=> NADH + Formate + 2 H+ (rxn00429; conditional)
NAD + 1-Hydroxypentane-1,2,5-tricarboxylate <=> NADH + CO2 + 2-Oxopimelate (rxn11745; gapfilling)
H2O + Acetyl-CoA + 2-Oxopimelate <=> CoA + H+ + (R)-(homo)3citrate (rxn11859; conditional)
(R)-(homo)3citrate <=> H2O + cis-(homo)3aconitate (rxn10596; gapfilling)
H2O + cis-(homo)3aconitate <=> (-)threo-iso(homo)3citrate (rxn10469; gapfilling)
NAD + 1-Hydroxyhexane-1,2,6-tricarboxylate <=> NADH + CO2 + 2-Oxosuberate (rxn11746; gapfilling)
H+ + 2-Oxosuberate <=> CO2 + 7-oxoheptanoic acid (rxn11855; gapfilling)
H2O + 2 S-Adenosyl-L-methionine + p-hydroxyphenylpyruvate + 4--1-D-Ribitylamino-5-aminouracil => NH3 + 2 L-Methionine + 2 H+ + Oxalate + 2 5'-Deoxyadenosine + 7,8-didemethyl-8-hydroxy-5-deazariboflavin (rxn16233; conditional)
7,8-didemethyl-8-hydroxy-5-deazariboflavin + lactyl-(2)-diphospho-(5')-guanosine => H+ + GMP + Coenzyme F420-0 (rxn16235; conditional)
L-Glutamate + GTP + Coenzyme F420-0 => Phosphate + GDP + H+ + Coenzyme F420-1 (rxn16236; conditional)
L-Glutamate + GTP + Coenzyme F420-1 => Phosphate + GDP + H+ + Coenzyme F420 (rxn16237; conditional)
H+ + Coenzyme F420 + 5,10-Methylenetetrahydromethanopterin <=> Reduced coenzyme F420 + 5,10-Methenyltetrahydromethanopterin (rxn03079; conditional)
  requires: Methylene tetrahydromethanopterin dehydrogenase (EC 1.5.99.9) OR F420-dependent methylenetetrahydromethanopterin dehydrogenase (EC 1.5.99.9) OR 5,10-methenyltetrahydromethanopterin hydrogenase (EC 1.12.98.2) OR methylenetetrahydromethanopterin dehydrogenase (EC 1.5.99.9)
H2O + 5,10-Methenyltetrahydromethanopterin <=> H+ + 5-Formyl-H4MPT (rxn02480; conditional)
  requires: N(5),N(10)-methenyltetrahydromethanopterin cyclohydrolase (EC 3.5.4.27)
Methanofuran + 5-Formyl-H4MPT => H+ + Formylmethanofuran + H4MPT (rxn02431; conditional)
  requires: Formylmethanofuran--tetrahydromethanopterin N-formyltransferase (EC 2.3.1.101)
Formaldehyde + H4MPT <=> H2O + 5,10-Methylenetetrahydromethanopterin (rxn07847; gapfilling)
Reduced coenzyme F420 + 5,10-Methylenetetrahydromethanopterin <=> Coenzyme F420 + 5-Methyl-H4MPT (rxn03085; conditional)
  requires: F420-dependent N(5),N(10)-methylenetetrahydromethanopterin reductase (EC 1.5.99.11)
CoM + 5-Methyl-H4MPT <=> H4MPT + Methyl CoM (rxn03020; conditional)
  requires: N5-methyltetrahydromethanopterin:coenzyme M methyltransferase subunit G (EC 2.1.1.86) OR N5-methyltetrahydromethanopterin:coenzyme M methyltransferase subunit F (EC 2.1.1.86) OR N5-methyltetrahydromethanopterin:coenzyme M methyltransferase subunit E (EC 2.1.1.86) OR N5-methyltetrahydromethanopterin:coenzyme M methyltransferase subunit A (EC 2.1.1.86) OR N5-methyltetrahydromethanopterin:coenzyme M methyltransferase subunit B (EC 2.1.1.86) OR N5-methyltetrahydromethanopterin:coenzyme M methyltransferase subunit H (EC 2.1.1.86) OR N5-methyltetrahydromethanopterin:coenzyme M methyltransferase subunit D (EC 2.1.1.86) OR N5-methyltetrahydromethanopterin:coenzyme M methyltransferase subunit C (EC 2.1.1.86)
Acetyl-CoA + H+ + H4MPT <=> CoA + CO + 5-Methyl-H4MPT (rxn15962; conditional)
H2O + CO + Oxidizedferredoxin <=> CO2 + 3 H+ + Reducedferredoxin (rxn07189; conditional)
GTP + H+ + (2S)-2-Phospholactate <=> PPi + lactyl-(2)-diphospho-(5')-guanosine (rxn16234; conditional)
H2O + S-Formylglutathione <=> GSH + Formate + H+ (rxn00377; conditional)
O2 + Methanol <=> H2O2 + Formaldehyde (rxn00432; conditional)
  requires: alcohol oxidase (EC 1.1.3.13)
H2O + 2 Formaldehyde <=> Formate + H+ + Methanol (rxn00435; conditional)
Methanol + CoM <=> H2O + Methyl CoM (rxn10568; gapfilling)
(CH3)3N + CoM <=> (CH3)2NH + Methyl CoM (rxn10613; gapfilling)
(CH3)2NH + CoM <=> Methanamine + Methyl CoM (rxn16845; conditional)
L-Glutamate + Methanamine <=> NH3 + N-Methyl-L-glutamate (rxn01160; conditional)
ATP + D-fructose-6-phosphate <=> ADP + H+ + D-fructose-1,6-bisphosphate (rxn00545; conditional)
  requires: 6-phosphofructokinase class II (EC 2.7.1.11) OR 6-phosphofructokinase (EC 2.7.1.11)
H2O + D-fructose-1,6-bisphosphate => Phosphate + D-fructose-6-phosphate (rxn00549; conditional)
  requires: Fructose-1,6-bisphosphatase, GlpX type (EC 3.1.3.11) OR Fructose-1,6-bisphosphatase, type V, archaeal (EC 3.1.3.11) OR Fructose-1,6-bisphosphatase, type I (EC 3.1.3.11) OR Fructose-1,6-bisphosphatase, Bacillus type (EC 3.1.3.11)
D-arabino-6-Phospho-hex-3-ulose <=> D-fructose-6-phosphate (rxn03644; conditional)
  requires: 6-phospho-3-hexuloisomerase
ATP + Glycerone <=> ADP + H+ + Glycerone-phosphate (rxn00744; conditional)
  requires: Dihydroxyacetone kinase, ATP-dependent (EC 2.7.1.29) OR Putative dihydroxyacetone kinase (EC 2.7.1.29), ADP-binding subunit OR Putative dihydroxyacetone kinase (EC 2.7.1.29), dihydroxyacetone binding subunit
D-fructose-1,6-bisphosphate <=> Glycerone-phosphate + Glyceraldehyde3-phosphate (rxn00786; conditional)
  requires: Fructose-bisphosphate aldolase class II (EC 4.1.2.13) OR Fructose-bisphosphate aldolase class I (EC 4.1.2.13) OR Fructose-bisphosphate aldolase, archaeal class I (EC 4.1.2.13)
Formaldehyde + D-Xylulose5-phosphate <=> Glyceraldehyde3-phosphate + Glycerone (rxn01048; conditional)
H+ + (CH3)3NO <=> Formaldehyde + (CH3)2NH (rxn01818; conditional)
Formaldehyde + D-Ribulose5-phosphate <=> D-arabino-6-Phospho-hex-3-ulose (rxn03643; conditional)
  requires: D-arabino-3-hexulose 6-phosphate formaldehyde lyase
H2O + FAD + (CH3)3N <=> H+ + (CH3)3NO + FADH2 (rxn01862; conditional)
  requires: trimethylamine-N-oxide reductase (EC 1.6.6.9)
NADH + O2 + (CH3)3N <=> H2O + NAD + (CH3)3NO (rxn03899; conditional)
CoM-S-S-CoB + Dihydromethanophenazine => CoM + HTP + Methanophenazine (rxn03126; conditional)
  requires: CoB--CoM heterodisulfide reductase subunit B (EC 1.8.98.1) OR CoB--CoM heterodisulfide reductase subunit C (EC 1.8.98.1) OR CoB--CoM heterodisulfide reductase subunit A (EC 1.8.98.1)
CoM => Sulfoacetaldehyde (rxn16015; gapfilling)
GSH + Formaldehyde <=> S-(Hydroxymethyl)glutathione (rxn04791; conditional)
NAD + S-(Hydroxymethyl)glutathione <=> NADH + H+ + S-Formylglutathione (rxn04792; conditional)
  requires: S-(hydroxymethyl)glutathione dehydrogenase (EC 1.1.1.284)
Coenzyme F420 + H2 <=> Reduced coenzyme F420 (rxn06299; conditional)
  requires: Coenzyme F420 hydrogenase beta subunit (FrcB) (EC 1.12.98.1) OR Coenzyme F420 hydrogenase gamma subunit (FruG) (EC 1.12.98.1) OR Coenzyme F420 hydrogenase beta subunit (FruB) (EC 1.12.98.1) OR Coenzyme F420 hydrogenase gamma subunit (FrcG) (EC 1.12.98.1) OR Coenzyme F420 hydrogenase alpha subunit (FruA) (EC 1.12.98.1) OR Coenzyme F420 hydrogenase alpha subunit (FrcA) (EC 1.12.98.1) OR coenzyme F420 hydrogenase (EC 1.12.98.1)
5,10-Methenyltetrahydromethanopterin + H2 <=> H+ + 5,10-Methylenetetrahydromethanopterin (rxn06696; conditional)
  requires: 5,10-methenyltetrahydromethanopterin hydrogenase (EC 1.12.98.2)
NADP + 5,10-Methylenetetrahydromethanopterin <=> NADPH + 5,10-Methenyltetrahydromethanopterin (rxn07848; conditional)
H2O + Formylmethanofuran <=> Formate + Methanofuran (rxn07849; conditional)
H2O + cis-(homo)2aconitate <=> (-)threo-iso(homo)2citrate (rxn10468; gapfilling)
(R)-(homo)2citrate <=> H2O + cis-(homo)2aconitate (rxn10595; gapfilling)
H2O + Acetyl-CoA + 2-Oxoadipate <=> CoA + H+ + (R)-(homo)2citrate (rxn11858; conditional)
2 Cytochrome c3+ + Methanol <=> Formaldehyde + 2 Cytochrome c2+ (rxn14207; conditional)
  requires: methanol dehydrogenase (cytochrome c) (EC 1.1.2.7)
L-Serine + H4MPT <=> H2O + Glycine + 5,10-Methylenetetrahydromethanopterin (rxn15964; conditional)
ATP + L-Glutamate + Coenzyme F420 => ADP + Phosphate + H+ + Coenzyme F420-3 (rxn16238; conditional)
O2 + Methane + p-Hydroquinone <=> H2O + Methanol + C15602 (rxn16360; conditional)
Methanamine + CoM <=> NH3 + Methyl CoM (rxn16844; conditional)

These steps belong to the pathway Methane metabolism.